A compound

## Properties
- Formula: C41H78N2O3SR2

## Reactions
- 7 (S)-Methylmalonyl-CoA + Palmitoyl-[(hydroxy)phthioceranic acid synthase] + 14 NADPH + 14 H+ <=> 7 CO2 + this compound + 14 NADP+ + 7 CoA + 7 H2O (R12381, EC 2.3.1.287)

This compound is C37-Phthioceranyl-[(hydroxy)phthioceranic acid synthase].
KEGG compound C22126

## Comment
- Generic compound in reaction hierarchy

## Cross-references
- PubChem: 405226318
